Drug: Freeze-dried live attenuated mumps vaccine (JP19)
KEGG drug D05089
Also called: Freeze-dried live attenuated mumps vaccine (TN)

## Efficacy
Active immunization (mumps)

## Interactions
Drug interaction

## Classification
Anatomical Therapeutic Chemical (ATC) classification > J ANTIINFECTIVES FOR SYSTEMIC USE > J07 VACCINES > J07B VIRAL VACCINES > J07BE Mumps vaccines > J07BE01 Mumps, live attenuated
Therapeutic category of drugs in Japan > 6  Agents against pathologic organisms and parasites > 63  Biological preparations > 631  Vaccines > 6313  Viral vaccines
Drugs listed in the Japanese Pharmacopoeia > Chemicals

## Comment
Therapeutic category: 6313
ATC code: J07BE01
Product: D05089<JP>
Product (mixture): D13293<JP>

## Cross-references
PubChem: 17398246
